vitamin D3 biosynthesis

6 reactions in ModelSEED biochemistry, ordered through shared intermediates.

1. RXN-9827.c (rxn25868): Provitamin D3 + UV <=> Previtamin D(3)
2. RXN-9828.c (rxn25869): Previtamin D(3) + deltaH <=> Vitamin D3
3. unnamed reaction (rxn44356): O2 + Vitamin D3 + Reduced flavin <=> H2O + H+ + Calcidiol + Flavin. EC 1.14.14.24
4. calcidiol,NADPH:oxygen oxidoreductase (1-hydroxylating) (rxn02578): NADPH + O2 + H+ + Calcidiol => H2O + NADP + Calcitriol. EC 1.14.13.13
5. R03611 (rxn06424): H2O + Calcidiol + Oxidizedferredoxin <=> O2 + 2 H+ + Vitamin D3 + Reducedferredoxin. EC 1.14.13.-
6. unnamed reaction (rxn46448): O2 + 2 H+ + Calcidiol + 2 Reduced-adrenal-ferredoxins <=> H2O + Calcitriol + 2 Oxidized-adrenal-ferredoxins

Classes: Vitamin Biosynthesis; Hormone Biosynthesis; Cofactor, Prosthetic Group, Electron Carrier, and Vitamin Biosynthesis